diethyl phthalate (part 3 of 7)
Mus musculus, Comparative Toxicogenomics Database, MeSH C007379

- [bisphenol A co-treated with Diethylhexyl Phthalate co-treated with diethyl phthalate co-treated with diisononyl phthalate co-treated with di-n-octyl phthalate co-treated with Dibutyl Phthalate co-treated with butylbenzyl phthalate co-treated with diisodecyl phthalate] results in increased expression of ERN1 protein (PMID 37364641)
- diethyl phthalate results in decreased expression of and affects the phosphorylation of ERN2 protein (PMID 32129097)
- [diethyl phthalate co-treated with Diethylhexyl Phthalate co-treated with diisononyl phthalate co-treated with Dibutyl Phthalate co-treated with diisobutyl phthalate co-treated with butylbenzyl phthalate] affects the expression of ERRFI1 mRNA (PMID 39150890)
- [bisphenol A co-treated with Diethylhexyl Phthalate co-treated with Dibutyl Phthalate co-treated with butylbenzyl phthalate co-treated with diethyl phthalate co-treated with di-n-octyl phthalate co-treated with diisodecyl phthalate co-treated with diisononyl phthalate] results in increased expression of ESR1 protein (PMID 35739755)
- [bisphenol A co-treated with Diethylhexyl Phthalate co-treated with diethyl phthalate co-treated with diisononyl phthalate co-treated with di-n-octyl phthalate co-treated with Dibutyl Phthalate co-treated with butylbenzyl phthalate co-treated with diisodecyl phthalate] results in increased expression of ESR1 protein (PMID 37364641)
- [diethyl phthalate co-treated with Diethylhexyl Phthalate co-treated with Dibutyl Phthalate co-treated with diisononyl phthalate co-treated with diisobutyl phthalate co-treated with butylbenzyl phthalate] results in decreased expression of ESR1 mRNA (PMID 28013214)
- [bisphenol A co-treated with Diethylhexyl Phthalate co-treated with Dibutyl Phthalate co-treated with butylbenzyl phthalate co-treated with diethyl phthalate co-treated with di-n-octyl phthalate co-treated with diisodecyl phthalate co-treated with diisononyl phthalate] results in increased expression of ESR2 protein (PMID 35739755)
- [bisphenol A co-treated with Diethylhexyl Phthalate co-treated with diethyl phthalate co-treated with diisononyl phthalate co-treated with di-n-octyl phthalate co-treated with Dibutyl Phthalate co-treated with butylbenzyl phthalate co-treated with diisodecyl phthalate] results in increased expression of ESR2 protein (PMID 37364641)
- [diethyl phthalate co-treated with Dibutyl Phthalate co-treated with butylbenzyl phthalate co-treated with diisodecyl phthalate co-treated with bis(2-propylheptyl)phthalate co-treated with bisphenol A co-treated with 3,5,6-trichloro-2-pyridinol co-treated with 3-phenoxybenzoic acid co-treated with Dichlorodiphenyl Dichloroethylene] results in increased expression of ESR2 mRNA (PMID 32518293)
- [diethyl phthalate co-treated with Diethylhexyl Phthalate co-treated with diisononyl phthalate co-treated with Dibutyl Phthalate co-treated with diisobutyl phthalate co-treated with butylbenzyl phthalate] affects the expression of ESYT1 mRNA (PMID 39150890)
- [diethyl phthalate co-treated with Diethylhexyl Phthalate co-treated with diisononyl phthalate co-treated with Dibutyl Phthalate co-treated with diisobutyl phthalate co-treated with butylbenzyl phthalate] affects the expression of ETFDH mRNA (PMID 39150890)
- [diethyl phthalate co-treated with Diethylhexyl Phthalate co-treated with diisononyl phthalate co-treated with Dibutyl Phthalate co-treated with diisobutyl phthalate co-treated with butylbenzyl phthalate] affects the expression of ETV5 mRNA (PMID 39150890)
- [diethyl phthalate co-treated with Diethylhexyl Phthalate co-treated with diisononyl phthalate co-treated with Dibutyl Phthalate co-treated with diisobutyl phthalate co-treated with butylbenzyl phthalate] affects the expression of EVA1A mRNA (PMID 39150890)
- [diethyl phthalate co-treated with Diethylhexyl Phthalate co-treated with diisononyl phthalate co-treated with Dibutyl Phthalate co-treated with diisobutyl phthalate co-treated with butylbenzyl phthalate] affects the expression of EYA2 mRNA (PMID 39150890)
- [diethyl phthalate co-treated with Diethylhexyl Phthalate co-treated with diisononyl phthalate co-treated with Dibutyl Phthalate co-treated with diisobutyl phthalate co-treated with butylbenzyl phthalate] affects the expression of FAH mRNA (PMID 39150890)
- [diethyl phthalate co-treated with Diethylhexyl Phthalate co-treated with diisononyl phthalate co-treated with Dibutyl Phthalate co-treated with diisobutyl phthalate co-treated with butylbenzyl phthalate] affects the expression of FAM219A mRNA (PMID 39150890)
- [diethyl phthalate co-treated with Diethylhexyl Phthalate co-treated with diisononyl phthalate co-treated with Dibutyl Phthalate co-treated with diisobutyl phthalate co-treated with butylbenzyl phthalate] affects the expression of FAM222A mRNA (PMID 39150890)
- [diethyl phthalate co-treated with Diethylhexyl Phthalate co-treated with diisononyl phthalate co-treated with Dibutyl Phthalate co-treated with diisobutyl phthalate co-treated with butylbenzyl phthalate] affects the expression of FAR1 mRNA (PMID 39150890)
- [diethyl phthalate co-treated with Dibutyl Phthalate co-treated with diisobutyl phthalate co-treated with Diethylhexyl Phthalate co-treated with butylbenzyl phthalate co-treated with diisononyl phthalate] results in decreased expression of FAS mRNA (PMID 39947446)
- [bisphenol A co-treated with Diethylhexyl Phthalate co-treated with Dibutyl Phthalate co-treated with butylbenzyl phthalate co-treated with diethyl phthalate co-treated with di-n-octyl phthalate co-treated with diisodecyl phthalate co-treated with diisononyl phthalate] results in increased expression of FASN mRNA (PMID 35739755)
- [diethyl phthalate co-treated with Diethylhexyl Phthalate co-treated with diisononyl phthalate co-treated with Dibutyl Phthalate co-treated with diisobutyl phthalate co-treated with butylbenzyl phthalate] affects the expression of FBXL7 mRNA (PMID 39150890)
- [diethyl phthalate co-treated with Diethylhexyl Phthalate co-treated with diisononyl phthalate co-treated with Dibutyl Phthalate co-treated with diisobutyl phthalate co-treated with butylbenzyl phthalate] affects the expression of FCGR3 mRNA (PMID 39150890)
- [diethyl phthalate co-treated with Diethylhexyl Phthalate co-treated with diisononyl phthalate co-treated with Dibutyl Phthalate co-treated with diisobutyl phthalate co-treated with butylbenzyl phthalate] affects the expression of FGF11 mRNA (PMID 39150890)
- [diethyl phthalate co-treated with Dibutyl Phthalate co-treated with diisobutyl phthalate co-treated with Diethylhexyl Phthalate co-treated with butylbenzyl phthalate co-treated with diisononyl phthalate] results in increased expression of FGF2 mRNA (PMID 37021957)
- [diethyl phthalate co-treated with Diethylhexyl Phthalate co-treated with diisononyl phthalate co-treated with Dibutyl Phthalate co-treated with diisobutyl phthalate co-treated with butylbenzyl phthalate] affects the expression of FGF5 mRNA (PMID 39150890)
- [diethyl phthalate co-treated with Diethylhexyl Phthalate co-treated with diisononyl phthalate co-treated with Dibutyl Phthalate co-treated with diisobutyl phthalate co-treated with butylbenzyl phthalate] results in increased expression of FGF9 mRNA (PMID 40323316)
- [diethyl phthalate co-treated with Diethylhexyl Phthalate co-treated with diisononyl phthalate co-treated with Dibutyl Phthalate co-treated with diisobutyl phthalate co-treated with butylbenzyl phthalate] affects the expression of FGFR2 mRNA (PMID 39150890)
- [diethyl phthalate co-treated with Diethylhexyl Phthalate co-treated with diisononyl phthalate co-treated with Dibutyl Phthalate co-treated with diisobutyl phthalate co-treated with butylbenzyl phthalate] affects the expression of FHL2 mRNA (PMID 39150890)
- [diethyl phthalate co-treated with Dibutyl Phthalate co-treated with butylbenzyl phthalate co-treated with diisodecyl phthalate co-treated with bis(2-propylheptyl)phthalate co-treated with bisphenol A co-treated with 3,5,6-trichloro-2-pyridinol co-treated with 3-phenoxybenzoic acid co-treated with Dichlorodiphenyl Dichloroethylene] results in increased expression of FKBP5 mRNA (PMID 32518293)
- [diethyl phthalate co-treated with Diethylhexyl Phthalate co-treated with diisononyl phthalate co-treated with Dibutyl Phthalate co-treated with diisobutyl phthalate co-treated with butylbenzyl phthalate] affects the expression of FLCN mRNA (PMID 39150890)
- [diethyl phthalate co-treated with Diethylhexyl Phthalate co-treated with diisononyl phthalate co-treated with Dibutyl Phthalate co-treated with diisobutyl phthalate co-treated with butylbenzyl phthalate] affects the expression of FOSB mRNA (PMID 39150890)
- [Diethylhexyl Phthalate co-treated with diethyl phthalate co-treated with Dibutyl Phthalate co-treated with butylbenzyl phthalate co-treated with diisononyl phthalate co-treated with diisobutyl phthalate] results in decreased expression of FSHB protein (PMID 34597818)
- [diethyl phthalate co-treated with Diethylhexyl Phthalate co-treated with Dibutyl Phthalate co-treated with diisononyl phthalate co-treated with diisobutyl phthalate co-treated with butylbenzyl phthalate] results in decreased expression of FSHR mRNA (PMID 28013214)
- [diethyl phthalate co-treated with Diethylhexyl Phthalate co-treated with diisononyl phthalate co-treated with Dibutyl Phthalate co-treated with diisobutyl phthalate co-treated with butylbenzyl phthalate] affects the expression of FZD2 mRNA (PMID 39150890)
- [diethyl phthalate co-treated with Diethylhexyl Phthalate co-treated with diisononyl phthalate co-treated with Dibutyl Phthalate co-treated with diisobutyl phthalate co-treated with butylbenzyl phthalate] affects the expression of FZD8 mRNA (PMID 39150890)
- [diethyl phthalate co-treated with Diethylhexyl Phthalate co-treated with diisononyl phthalate co-treated with Dibutyl Phthalate co-treated with diisobutyl phthalate co-treated with butylbenzyl phthalate] affects the expression of GADD45A mRNA (PMID 39150890)
- [diethyl phthalate co-treated with Diethylhexyl Phthalate co-treated with diisononyl phthalate co-treated with Dibutyl Phthalate co-treated with diisobutyl phthalate co-treated with butylbenzyl phthalate] affects the expression of GALNT4 mRNA (PMID 39150890)
- [diethyl phthalate co-treated with Diethylhexyl Phthalate co-treated with diisononyl phthalate co-treated with Dibutyl Phthalate co-treated with diisobutyl phthalate co-treated with butylbenzyl phthalate] affects the expression of GANAB mRNA (PMID 39150890)
- [bisphenol A co-treated with Diethylhexyl Phthalate co-treated with diethyl phthalate co-treated with diisononyl phthalate co-treated with di-n-octyl phthalate co-treated with Dibutyl Phthalate co-treated with butylbenzyl phthalate co-treated with diisodecyl phthalate] results in decreased expression of GATA4 mRNA (PMID 37364641)
- [diethyl phthalate co-treated with Diethylhexyl Phthalate co-treated with diisononyl phthalate co-treated with Dibutyl Phthalate co-treated with diisobutyl phthalate co-treated with butylbenzyl phthalate] affects the expression of GATA4 mRNA (PMID 39150890)
- [bisphenol A co-treated with Diethylhexyl Phthalate co-treated with diethyl phthalate co-treated with diisononyl phthalate co-treated with di-n-octyl phthalate co-treated with Dibutyl Phthalate co-treated with butylbenzyl phthalate co-treated with diisodecyl phthalate] results in decreased expression of GCLC mRNA (PMID 37364641)
- [diethyl phthalate co-treated with Diethylhexyl Phthalate co-treated with diisononyl phthalate co-treated with Dibutyl Phthalate co-treated with diisobutyl phthalate co-treated with butylbenzyl phthalate] affects the expression of GDF15 mRNA (PMID 39150890)
- [bisphenol A co-treated with Diethylhexyl Phthalate co-treated with Dibutyl Phthalate co-treated with butylbenzyl phthalate co-treated with diethyl phthalate co-treated with di-n-octyl phthalate co-treated with diisodecyl phthalate co-treated with diisononyl phthalate] results in increased expression of GGT1 protein (PMID 35739755)
- [diethyl phthalate co-treated with Diethylhexyl Phthalate co-treated with diisononyl phthalate co-treated with Dibutyl Phthalate co-treated with diisobutyl phthalate co-treated with butylbenzyl phthalate] results in increased expression of GJA1 mRNA (PMID 40323316)
- [bisphenol A co-treated with Diethylhexyl Phthalate co-treated with Dibutyl Phthalate co-treated with butylbenzyl phthalate co-treated with diethyl phthalate co-treated with di-n-octyl phthalate co-treated with diisodecyl phthalate co-treated with diisononyl phthalate] results in increased expression of GK mRNA (PMID 35739755)
- [diethyl phthalate co-treated with Diethylhexyl Phthalate co-treated with diisononyl phthalate co-treated with Dibutyl Phthalate co-treated with diisobutyl phthalate co-treated with butylbenzyl phthalate] affects the expression of GLIPR2 mRNA (PMID 39150890)
- [diethyl phthalate co-treated with Diethylhexyl Phthalate co-treated with diisononyl phthalate co-treated with Dibutyl Phthalate co-treated with diisobutyl phthalate co-treated with butylbenzyl phthalate] affects the expression of GLS mRNA (PMID 39150890)
- [bisphenol A co-treated with Diethylhexyl Phthalate co-treated with diethyl phthalate co-treated with diisononyl phthalate co-treated with di-n-octyl phthalate co-treated with Dibutyl Phthalate co-treated with butylbenzyl phthalate co-treated with diisodecyl phthalate] results in decreased expression of GLS2 mRNA (PMID 37364641)
- [diethyl phthalate co-treated with Diethylhexyl Phthalate co-treated with diisononyl phthalate co-treated with Dibutyl Phthalate co-treated with diisobutyl phthalate co-treated with butylbenzyl phthalate] affects the expression of GMEB1 mRNA (PMID 39150890)
- [bisphenol A co-treated with Diethylhexyl Phthalate co-treated with Dibutyl Phthalate co-treated with butylbenzyl phthalate co-treated with diethyl phthalate co-treated with di-n-octyl phthalate co-treated with diisodecyl phthalate co-treated with diisononyl phthalate] results in increased expression of GOT1 protein (PMID 35739755)
- [diethyl phthalate co-treated with Diethylhexyl Phthalate co-treated with diisononyl phthalate co-treated with Dibutyl Phthalate co-treated with diisobutyl phthalate co-treated with butylbenzyl phthalate] affects the expression of GPCPD1 mRNA (PMID 39150890)
- [diethyl phthalate co-treated with Diethylhexyl Phthalate co-treated with diisononyl phthalate co-treated with Dibutyl Phthalate co-treated with diisobutyl phthalate co-treated with butylbenzyl phthalate] affects the expression of GPD1 mRNA (PMID 39150890)
- [bisphenol A co-treated with Diethylhexyl Phthalate co-treated with Dibutyl Phthalate co-treated with butylbenzyl phthalate co-treated with diethyl phthalate co-treated with di-n-octyl phthalate co-treated with diisodecyl phthalate co-treated with diisononyl phthalate] results in increased expression of GPER1 protein (PMID 35739755)
- [bisphenol A co-treated with Diethylhexyl Phthalate co-treated with diethyl phthalate co-treated with diisononyl phthalate co-treated with di-n-octyl phthalate co-treated with Dibutyl Phthalate co-treated with butylbenzyl phthalate co-treated with diisodecyl phthalate] results in increased expression of GPER1 mRNA (PMID 37364641)
- [bisphenol A co-treated with Diethylhexyl Phthalate co-treated with diethyl phthalate co-treated with diisononyl phthalate co-treated with di-n-octyl phthalate co-treated with Dibutyl Phthalate co-treated with butylbenzyl phthalate co-treated with diisodecyl phthalate] results in decreased expression of GPI1 mRNA (PMID 37364641)
- [diethyl phthalate co-treated with Diethylhexyl Phthalate co-treated with diisononyl phthalate co-treated with Dibutyl Phthalate co-treated with diisobutyl phthalate co-treated with butylbenzyl phthalate] affects the expression of GPR165 mRNA (PMID 39150890)
- [diethyl phthalate co-treated with Diethylhexyl Phthalate co-treated with diisononyl phthalate co-treated with Dibutyl Phthalate co-treated with diisobutyl phthalate co-treated with butylbenzyl phthalate] affects the expression of GPR3 mRNA (PMID 39150890)
- [diethyl phthalate co-treated with Diethylhexyl Phthalate co-treated with diisononyl phthalate co-treated with Dibutyl Phthalate co-treated with diisobutyl phthalate co-treated with butylbenzyl phthalate] affects the expression of GPRIN2 mRNA (PMID 39150890)
- [bisphenol A co-treated with Diethylhexyl Phthalate co-treated with Dibutyl Phthalate co-treated with butylbenzyl phthalate co-treated with diethyl phthalate co-treated with di-n-octyl phthalate co-treated with diisodecyl phthalate co-treated with diisononyl phthalate] results in increased expression of GPT protein (PMID 35739755)
- [diethyl phthalate co-treated with Dibutyl Phthalate co-treated with diisobutyl phthalate co-treated with Diethylhexyl Phthalate co-treated with butylbenzyl phthalate co-treated with diisononyl phthalate] results in increased expression of GPX1 mRNA (PMID 37021957, 39947446)
- [diethyl phthalate co-treated with Diethylhexyl Phthalate co-treated with Dibutyl Phthalate co-treated with diisononyl phthalate co-treated with diisobutyl phthalate co-treated with butylbenzyl phthalate] results in decreased expression of GPX1 mRNA (PMID 28013214)
- [diethyl phthalate co-treated with Diethylhexyl Phthalate co-treated with diisononyl phthalate co-treated with Dibutyl Phthalate co-treated with diisobutyl phthalate co-treated with butylbenzyl phthalate] affects the expression of GRAMD1B mRNA (PMID 39150890)
- [diethyl phthalate co-treated with Diethylhexyl Phthalate co-treated with diisononyl phthalate co-treated with Dibutyl Phthalate co-treated with diisobutyl phthalate co-treated with butylbenzyl phthalate] affects the expression of GREM2 mRNA (PMID 39150890)
- [diethyl phthalate co-treated with Dibutyl Phthalate co-treated with butylbenzyl phthalate co-treated with diisodecyl phthalate co-treated with bis(2-propylheptyl)phthalate co-treated with bisphenol A co-treated with 3,5,6-trichloro-2-pyridinol co-treated with 3-phenoxybenzoic acid co-treated with Dichlorodiphenyl Dichloroethylene] results in decreased expression of GRIN2B mRNA (PMID 32518293)
- [diethyl phthalate co-treated with Dibutyl Phthalate co-treated with diisobutyl phthalate co-treated with Diethylhexyl Phthalate co-treated with butylbenzyl phthalate co-treated with diisononyl phthalate] results in decreased expression of GSR mRNA (PMID 39947446)
- [diethyl phthalate co-treated with Diethylhexyl Phthalate co-treated with Dibutyl Phthalate co-treated with diisononyl phthalate co-treated with diisobutyl phthalate co-treated with butylbenzyl phthalate] results in decreased expression of GSR mRNA (PMID 28013214)
- [diethyl phthalate co-treated with Diethylhexyl Phthalate co-treated with diisononyl phthalate co-treated with Dibutyl Phthalate co-treated with diisobutyl phthalate co-treated with butylbenzyl phthalate] affects the expression of GSTA3 mRNA (PMID 39150890)
- [diethyl phthalate co-treated with Diethylhexyl Phthalate co-treated with diisononyl phthalate co-treated with Dibutyl Phthalate co-treated with diisobutyl phthalate co-treated with butylbenzyl phthalate] affects the expression of H3F3B mRNA (PMID 39150890)
- [diethyl phthalate co-treated with Diethylhexyl Phthalate co-treated with diisononyl phthalate co-treated with Dibutyl Phthalate co-treated with diisobutyl phthalate co-treated with butylbenzyl phthalate] affects the expression of HADHA mRNA (PMID 39150890)
- [diethyl phthalate co-treated with Diethylhexyl Phthalate co-treated with diisononyl phthalate co-treated with Dibutyl Phthalate co-treated with diisobutyl phthalate co-treated with butylbenzyl phthalate] affects the expression of HADHB mRNA (PMID 39150890)
- [diethyl phthalate co-treated with Diethylhexyl Phthalate co-treated with diisononyl phthalate co-treated with Dibutyl Phthalate co-treated with diisobutyl phthalate co-treated with butylbenzyl phthalate] affects the expression of HAS2 mRNA (PMID 39150890)
- [diethyl phthalate co-treated with Diethylhexyl Phthalate co-treated with diisononyl phthalate co-treated with Dibutyl Phthalate co-treated with diisobutyl phthalate co-treated with butylbenzyl phthalate] affects the expression of HCK mRNA (PMID 39150890)
- [bisphenol A co-treated with Diethylhexyl Phthalate co-treated with diethyl phthalate co-treated with diisononyl phthalate co-treated with di-n-octyl phthalate co-treated with Dibutyl Phthalate co-treated with butylbenzyl phthalate co-treated with diisodecyl phthalate] results in decreased expression of HK1 mRNA (PMID 37364641)
- [diethyl phthalate co-treated with Diethylhexyl Phthalate co-treated with diisononyl phthalate co-treated with Dibutyl Phthalate co-treated with diisobutyl phthalate co-treated with butylbenzyl phthalate] affects the expression of HMGB2 mRNA (PMID 39150890)
- [bisphenol A co-treated with Diethylhexyl Phthalate co-treated with Dibutyl Phthalate co-treated with butylbenzyl phthalate co-treated with diethyl phthalate co-treated with di-n-octyl phthalate co-treated with diisodecyl phthalate co-treated with diisononyl phthalate] results in increased expression of HMGCR mRNA (PMID 35739755)
- [diethyl phthalate co-treated with Diethylhexyl Phthalate co-treated with diisononyl phthalate co-treated with Dibutyl Phthalate co-treated with diisobutyl phthalate co-treated with butylbenzyl phthalate] affects the expression of HMGCS1 mRNA (PMID 39150890)
- [bisphenol A co-treated with Diethylhexyl Phthalate co-treated with diethyl phthalate co-treated with diisononyl phthalate co-treated with di-n-octyl phthalate co-treated with Dibutyl Phthalate co-treated with butylbenzyl phthalate co-treated with diisodecyl phthalate] results in decreased expression of HMOX1 mRNA (PMID 37364641)
- [diethyl phthalate co-treated with Diethylhexyl Phthalate co-treated with diisononyl phthalate co-treated with Dibutyl Phthalate co-treated with diisobutyl phthalate co-treated with butylbenzyl phthalate] results in increased expression of HP mRNA (PMID 39150890)
- [diethyl phthalate co-treated with Diethylhexyl Phthalate co-treated with diisononyl phthalate co-treated with Dibutyl Phthalate co-treated with diisobutyl phthalate co-treated with butylbenzyl phthalate] results in decreased expression of HSD17B11 mRNA (PMID 39150890)
- [diethyl phthalate co-treated with Diethylhexyl Phthalate co-treated with Dibutyl Phthalate co-treated with diisononyl phthalate co-treated with diisobutyl phthalate co-treated with butylbenzyl phthalate] results in decreased expression of HSD3B1 mRNA (PMID 28013214)
- [dimethyl phthalate co-treated with diethyl phthalate co-treated with Dibutyl Phthalate co-treated with butylbenzyl phthalate co-treated with Diethylhexyl Phthalate] results in increased expression of HSD3B1 mRNA (PMID 35739735)
- [diethyl phthalate co-treated with Diethylhexyl Phthalate co-treated with diisononyl phthalate co-treated with Dibutyl Phthalate co-treated with diisobutyl phthalate co-treated with butylbenzyl phthalate] affects the expression of HSDL2 mRNA (PMID 39150890)
- [bisphenol A co-treated with Diethylhexyl Phthalate co-treated with diethyl phthalate co-treated with diisononyl phthalate co-treated with di-n-octyl phthalate co-treated with Dibutyl Phthalate co-treated with butylbenzyl phthalate co-treated with diisodecyl phthalate] results in increased expression of HSP90B1 mRNA (PMID 37364641)
- [bisphenol A co-treated with Diethylhexyl Phthalate co-treated with diethyl phthalate co-treated with diisononyl phthalate co-treated with di-n-octyl phthalate co-treated with Dibutyl Phthalate co-treated with butylbenzyl phthalate co-treated with diisodecyl phthalate] results in increased expression of HSPA5 mRNA (PMID 37364641)
- [bisphenol A co-treated with Diethylhexyl Phthalate co-treated with diethyl phthalate co-treated with diisononyl phthalate co-treated with di-n-octyl phthalate co-treated with Dibutyl Phthalate co-treated with butylbenzyl phthalate co-treated with diisodecyl phthalate] results in increased expression of HSPA5 protein (PMID 37364641)
- [diethyl phthalate co-treated with Diethylhexyl Phthalate co-treated with diisononyl phthalate co-treated with Dibutyl Phthalate co-treated with diisobutyl phthalate co-treated with butylbenzyl phthalate] affects the expression of HSPB8 mRNA (PMID 39150890)
- [diethyl phthalate co-treated with Diethylhexyl Phthalate co-treated with diisononyl phthalate co-treated with Dibutyl Phthalate co-treated with diisobutyl phthalate co-treated with butylbenzyl phthalate] affects the expression of HSPD1 mRNA (PMID 39150890)
- [diethyl phthalate co-treated with Dibutyl Phthalate co-treated with butylbenzyl phthalate co-treated with diisodecyl phthalate co-treated with bis(2-propylheptyl)phthalate co-treated with bisphenol A co-treated with 3,5,6-trichloro-2-pyridinol co-treated with 3-phenoxybenzoic acid co-treated with Dichlorodiphenyl Dichloroethylene] affects the expression of HTR1A mRNA (PMID 32518293)
- [diethyl phthalate co-treated with Dibutyl Phthalate co-treated with butylbenzyl phthalate co-treated with diisodecyl phthalate co-treated with bis(2-propylheptyl)phthalate co-treated with bisphenol A co-treated with 3,5,6-trichloro-2-pyridinol co-treated with 3-phenoxybenzoic acid co-treated with Dichlorodiphenyl Dichloroethylene] results in increased expression of HTR2A mRNA (PMID 32518293)
- [diethyl phthalate co-treated with Diethylhexyl Phthalate co-treated with diisononyl phthalate co-treated with Dibutyl Phthalate co-treated with diisobutyl phthalate co-treated with butylbenzyl phthalate] affects the expression of HTRA1 mRNA (PMID 39150890)
- [diethyl phthalate co-treated with Diethylhexyl Phthalate co-treated with diisononyl phthalate co-treated with Dibutyl Phthalate co-treated with diisobutyl phthalate co-treated with butylbenzyl phthalate] affects the expression of IDH3A mRNA (PMID 39150890)
- [diethyl phthalate co-treated with Diethylhexyl Phthalate co-treated with diisononyl phthalate co-treated with Dibutyl Phthalate co-treated with diisobutyl phthalate co-treated with butylbenzyl phthalate] affects the expression of IDI1-PS1 mRNA (PMID 39150890)
- [diethyl phthalate co-treated with Diethylhexyl Phthalate co-treated with diisononyl phthalate co-treated with Dibutyl Phthalate co-treated with diisobutyl phthalate co-treated with butylbenzyl phthalate] affects the expression of IER2 mRNA (PMID 39150890)
- diethyl phthalate inhibits the reaction [Lipopolysaccharides results in increased expression of IFNB1 mRNA] (PMID 18177342)
- [diethyl phthalate co-treated with Diethylhexyl Phthalate co-treated with Dibutyl Phthalate co-treated with diisobutyl phthalate co-treated with diisononyl phthalate co-treated with butylbenzyl phthalate] affects the expression of and affects the secretion of IFNG protein (PMID 38954831)
- [diethyl phthalate co-treated with Diethylhexyl Phthalate co-treated with Dibutyl Phthalate co-treated with diisobutyl phthalate co-treated with diisononyl phthalate co-treated with butylbenzyl phthalate] results in decreased secretion of IGFBP2 protein (PMID 38954831)
- [diethyl phthalate co-treated with Diethylhexyl Phthalate co-treated with diisononyl phthalate co-treated with Dibutyl Phthalate co-treated with diisobutyl phthalate co-treated with butylbenzyl phthalate] affects the expression of IGFBP5 mRNA (PMID 39150890)
- [diethyl phthalate co-treated with Diethylhexyl Phthalate co-treated with Dibutyl Phthalate co-treated with diisobutyl phthalate co-treated with diisononyl phthalate co-treated with butylbenzyl phthalate] results in decreased secretion of IGFBP6 protein (PMID 38954831)
- [diethyl phthalate co-treated with Diethylhexyl Phthalate co-treated with diisononyl phthalate co-treated with Dibutyl Phthalate co-treated with diisobutyl phthalate co-treated with butylbenzyl phthalate] affects the expression of IGTP mRNA (PMID 39150890)
- [bisphenol A co-treated with Diethylhexyl Phthalate co-treated with Dibutyl Phthalate co-treated with butylbenzyl phthalate co-treated with diethyl phthalate co-treated with di-n-octyl phthalate co-treated with diisodecyl phthalate co-treated with diisononyl phthalate] results in decreased expression of IL10 mRNA (PMID 35739755)
